Ankrah2021 - Genome scale metabolic model of Drosophila gut microbe Acetobacter fabarum (BioModels MODEL2002040002): Isoleucine biosynthesis
Organism: Acetobacter fabarum
5 reactions and 7 genes.

reaction | equation | compartment | EC | gene rule | PMID
THRD_L: L-threonine deaminase | L-Threonine => 2-Oxobutanoate + Ammonium | cytoplasm | 4.3.1.19 | HK20_01260 or HK20_08680 | -
ACHBS: 2-aceto-2-hydroxybutanoate synthase | 2-Oxobutanoate + H+ + Pyruvate => (S)-2-Aceto-2-hydroxybutanoate + CO2 | cytoplasm | 2.2.1.6 | HK20_12495 and HK20_12490 | -
KARA2: Ketol-acid reductoisomerase (2-Acetolactate) | (S)-2-Aceto-2-hydroxybutanoate + H+ + NADPH <=> (R)-2,3-Dihydroxy-3-methylpentanoate + NADP+ | cytoplasm | 1.1.1.86 | HK20_12485 | -
DHAD2: Dihydroxy-acid dehydratase (2,3-dihydroxy-3-methylpentanoate) | (R)-2,3-Dihydroxy-3-methylpentanoate => (S)-3-Methyl-2-oxopentanoate + H2O | cytoplasm | 4.2.1.9 | HK20_02285 | -
ILETA: Isoleucine transaminase | (S)-3-Methyl-2-oxopentanoate + L-Glutamate <=> 2-Oxoglutarate + L-Isoleucine | cytoplasm | 2.6.1.42 | HK20_05015 | -